Olfr1132 (MGI:MGI:3030966)
GO-CAM causal activity model. Organism: Mus musculus.

Annotated activities:
- Or8w1 acts causally upstream of or within G protein-coupled receptor signaling pathway [PMID 14611657]
- Or8w1 acts causally upstream of or within sensory perception of smell [PMID 14611657]
- Or8w1 has olfactory receptor activity [PMID 14611657]
Other statements:
- Or8w1 (located in membrane) [PMID 14611657]